Detoxification

Organism: Oryza sativa
Source: Plant Reactome R-OSA-9613003

Parent pathway: Metabolism and regulation
Sub-pathways:
- Reactive oxygen species (ROS) homeostasis

Genes (sub-pathways included) (23): APX1, APX4, CPK13, CPK5, LOC4352439, Os01g0326000, Os06g0115400, Os06g0143000, Os07g0104500, Os12g0514600, Os12g0541300, OsPRX105, OsPRX120, OsRBOH5, RBOHA, RBOHE, RBOHF, RBOHG, RBOHH, SODA, SODCC1, SODCC2, SODCP